Heme I + Acceptor + H2O <=> Hydroxyheme I + Reduced acceptor
KEGG reaction R12682

Equation:
Heme I + Acceptor + H2O <=> Hydroxyheme I + Reduced acceptor

Compounds:
- H2O (C00001, H2O)
- Acceptor (C00028)
- Reduced acceptor (C00030)
- Heme I (C22328)
- Hydroxyheme I (C22329)

Enzymes:
- heme a synthase (EC 1.17.99.9)

Comment:
- the second step of three-step reaction (see R07412, R12681+R12682+R12683)
